Text mining of the figure suggests these Homo sapiens genes: MAK, APC, CAT, LEP, SAMD9L, PC, DAO, REST, NF1, FLNA, JUN, FAS, DAXX, MAX, NCSTN

Caption: Pathway analysis. Proteins involved in (A) Wnt/β-catenin pathway, (B) MAPK pathway, and (C) Notch pathway. The identified proteins were up-regulated (red), down-regulated (green), or showed no significant change (yellow) in CD133+ Huh7 cells.
Paper: Label-free quantitative proteomics of CD133-positive liver cancer stem cells. Sheng-Ta Tsai, et al. Proteome Sci. 2012;10:69-69. PMC3576254, Figure 5
Pathway figure: Pathway analysis
